Pathway figure: Proposed biosynthesis of (pre)colibactin
Paper: Structure elucidation of colibactin and its DNA cross-links. M Xue, et al. Science. 2019 Sep 6;365(6457):eaax2685. PMC6820679, F3
Automatic matches of the figure's words to Mus musculus gene names (unchecked): Dh, cy, act, Cat, H20, ci, hs, oh, Cib1, ac, Cish

Caption: The early stages in the biosynthetic pathway are grayed for clarity. The heterodimerization is highlighted in the red box (top right). Intermediates B to E are also possible substrates for thioesterase ClbQ, although promiscuous ClbQ has a known preference for hydrolyzing intermediates toward the middle of the assembly line. Amino acids are depicted at their sites of pathway entry. Domain abbreviations are C, condensation; A, adenylation; E, epimerization; KS, ketosynthase; KR, ketoreductase; DH, dehydratase; ER, enoylreductase; AT*, inactivated acyltransferase (AT); Cy, dual condensation/cyclization; and Ox, oxidase.
